Increase, Reactive oxygen species leads to Decrease, Photosystem II efficiency
Key event relationship 3611, AOP-Wiki
Upstream event: Increase, Reactive oxygen species
Downstream event: Decrease, Photosystem II efficiency

Part of:
- Deposition of ionizing energy leading to population decline via inhibition of photosynthesis (AOP 386)